Organism: Homo sapiens
Type: enzyme
Location: Cytoplasmic
General function: Involved in binding
Specific function: Subunit of the peripheral V1 complex of vacuolar ATPase. Subunit H activates the ATPase activity of the enzyme and couples ATPase activity to proton flow. Vacuolar ATPase is responsible for acidifying a variety of intracellular compartments in eukaryotic cells, thus providing most of the energy required for transport processes in the vacuolar system. Involved in the endocytosis mediated by clathrin-coated pits, required for the formation of endosomes
Domains: V-ATPase_H (PF03224), V-ATPase_H_C (PF11698)

Associated metabolites:
Adenosine triphosphate; ADP; Phosphate; Water

Gene Ontology:
Component: proton-transporting v-type atpase, v1 domain; macromolecular complex; protein complex; proton-transporting two-sector atpase complex, catalytic domain; vacuolar proton-transporting v-type atpase, v1 domain
Function: ion transmembrane transporter activity; substrate-specific transmembrane transporter activity; cation transmembrane transporter activity; binding; inorganic cation transmembrane transporter activity; monovalent inorganic cation transmembrane transporter activity; hydrogen ion transmembrane transporter activity; transmembrane transporter activity; hydrolase activity, acting on acid anhydrides, catalyzing transmembrane movement of substances; proton-transporting atpase activity, rotational mechanism; catalytic activity; hydrolase activity; hydrolase activity, acting on acid anhydrides; transporter activity
Process: atp synthesis coupled proton transport; nucleotide metabolic process; nucleoside phosphate metabolic process; nucleobase, nucleoside and nucleotide metabolic process; nucleobase, nucleoside, nucleotide and nucleic acid metabolic process; cellular nitrogen compound metabolic process; nitrogen compound metabolic process; metabolic process; purine nucleoside triphosphate biosynthetic process; atp biosynthetic process; purine nucleotide metabolic process; purine nucleotide biosynthetic process; purine ribonucleoside triphosphate biosynthetic process

References:
PMID 14702039, PMID 15489334, PMID 10931946, PMID 18691976, PMID 10810093, PMID 9620685, PMID 12032142

Protein: V-type proton ATPase subunit H (gene ATP6V1H, UniProt Q9UI12, HMDBP04017, locus 8q11.2); also called NBP1, Nef-binding protein 1, V-ATPase 50/57 kDa subunits, V-ATPase subunit H, VMA13, Vacuolar proton pump subunit H, Vacuolar proton pump subunit SFD